One subsystem of OptFlux repository model AraGEM, a genome-scale metabolic model of Arabidopsis thaliana: 1 reaction.

1. Bc22
   L-Phenylalanyl-tRNA(Phe)_c [cytosol] => L-Phenylalanine_biomass [biomass] + tRNA(Phe)_c [cytosol]

Subsystem: Phenylalanine drain